Tnip2: innate immunity interactions
Curated in InnateDB. Organism: Mus musculus.

Map3k8 physically interacts with Tnip2 (physical interaction). coimmunoprecipitation, macrophage, bone marrow, PMID 15169888
Tnfaip3 interacts with Tnip2 (physical association). anti tag coimmunoprecipitation, embryonic kidney cell line, PMID 11389905; unspecified method, PMID 11390377
Tnip2 physically interacts with Nfkb1 (physical interaction). coimmunoprecipitation, macrophage, bone marrow, PMID 15169888